1-hydroxy-2-oxo-3-(3-aminopropyl)-3-isopropyl-1-triazene
Rattus norvegicus, Comparative Toxicogenomics Database, MeSH C114535

Interactions in context:
- [1-hydroxy-2-oxo-3-(3-aminopropyl)-3-isopropyl-1-triazene results in increased abundance of Nitric Oxide] which results in increased activity of MGST1 protein (PMID 16386761)
- Dithiothreitol inhibits the reaction [[1-hydroxy-2-oxo-3-(3-aminopropyl)-3-isopropyl-1-triazene results in increased abundance of Nitric Oxide] which results in increased activity of MGST1 protein] (PMID 16386761)

Effects on cell and tissue processes:
- 1-hydroxy-2-oxo-3-(3-aminopropyl)-3-isopropyl-1-triazene results in increased positive regulation of cell death, in Fetus, Cerebral Cortex, Neurons, Cells, Cultured (PMID 10704975)
- Thiopental inhibits the reaction [1-hydroxy-2-oxo-3-(3-aminopropyl)-3-isopropyl-1-triazene results in increased positive regulation of cell death], in Fetus, Cerebral Cortex, Neurons, Cells, Cultured (PMID 10704975)
